A biochemical reaction

Equation:
Dimethylallyl diphosphate + L-Tryptophan <=> Diphosphate + 4-(3-Methylbut-2-enyl)-L-tryptophan

Compounds:
Diphosphate (C00013, H4P2O7)
L-Tryptophan (C00078, C11H12N2O2)
Dimethylallyl diphosphate (C00235, C5H12O7P2)
4-(3-Methylbut-2-enyl)-L-tryptophan (C04290, C16H20N2O2)

Substrate-product pairs:
L-Tryptophan / 4-(3-Methylbut-2-enyl)-L-tryptophan (RC00209)

Pathways:
Indole alkaloid biosynthesis (map00901)
Metabolic pathways (map01100)
Biosynthesis of secondary metabolites (map01110)

Modules:
Chanoclavine aldehyde biosynthesis, tryptophan => chanoclavine-I aldehyde (M00963)

Name of this reaction: dimethylallyl-diphosphate:L-tryptophan dimethylallyltransferase
KEGG reaction R01657

Enzymes:
4-dimethylallyltryptophan synthase (EC 2.5.1.34)

Orthologs:
tryptophan 4-dimethylallyltransferase (FGAPT2, K14130)

Cross-references:
RHEA: 14176
